# Adenosine receptor A2b (ADORA2B, UniProt P29275)

Organism: Homo sapiens

## Function
Receptor for adenosine. The activity of this receptor is mediated by G proteins which activate adenylyl cyclase

## Transport
Adenosine: Extracellular Space => Cytosol; transporter in Cell Membrane

## Reactions it takes part in
Adenosine receptor A2b + Guanosine triphosphate => Adenosine receptor A2b + Guanosine diphosphate + Guanine nucleotide-binding protein gamma-beta + Guanine nucleotide-binding protein alpha; catalysed by Guanine nucleotide-binding protein alpha-beta-gamma